D-alanine degradation in Escherichia coli O139:H28 (strain E24377A / ETEC)

Class: Amino-acid degradation

Sub-pathway: NH(3) and pyruvate from D-alanine
Step 1 of 1: D-amino acid dehydrogenase, gene dadA (EcE24377A_1334), UniProt A7ZKW0, EC 1.4.99.-
  a D-alpha-amino acid + A + H2O = a 2-oxocarboxylate + AH2 + NH4(+) [RHEA:18125]
  Cofactors: FAD
  Function: Oxidative deamination of D-amino acids.
